Reaction: H2O + Propanoyl-CoA <-> Coenzyme A + Propanoate (SABIO-RK)
MetaNetX Reaction: MNXR103712
Rhea Reaction: 40104
MetaCyc Reaction: RXN-7938

Arthrobacter sp.: 4-hydroxybenzoyl-CoA thioesterase (EC 3.1.2.23), fcbC (Q04416). Source: Characterization of the 4-hydroxybenzoyl-coenzyme A thioesterase from Arthrobacter sp. strain SU (PMID 12732540).
  - H2O + Propanoyl-CoA => Propanoate + Coenzyme A; rate law Michaelis-Menten; recombinant; pH 7.5, 25 °C; kcat/Km(Propanoyl-CoA) 24 M^-1 s^-1, kcat 0.026 ± 0.001 s^-1, Km(Propanoyl-CoA) 0.0011 ± 9e-05 M
Bacillus halodurans: 4-hydroxybenzoyl-CoA thioesterase (EC 3.1.2.23), BH1999 (Q9KBC9). Source: The BH1999 protein of Bacillus halodurans C-125 is gentisyl-coenzyme A thioesterase (PMID 14702308).
  - H2O + Propanoyl-CoA => Propanoate + Coenzyme A; rate law Michaelis-Menten; recombinant; pH 7.5, 25 °C; kcat 0.058 ± 0.005 s^-1, Km(Propanoyl-CoA) 0.0012 ± 0.0002 M, kcat/Km(Propanoyl-CoA) 48 M^-1 s^-1, concentration(unknown compound) 7.5e-06 M
Erwinia carotovora: carboxymethylproline synthase (EC 2.3.1.226).
  - H2O + Propanoyl-CoA => Coenzyme A + Propanoate; rate law Michaelis-Menten; recombinant; pH 8, 22 °C; kcat 0.19 ± 0.009 s^-1, concentration(Propanoyl-CoA) 5e-05 to 0.006 M, kcat/Km(Propanoyl-CoA) 110 M^-1 s^-1, Km(Propanoyl-CoA) 0.0017 ± 0.0002 M
Escherichia coli: serine O-acetyltransferase (EC 2.3.1.30). Source: Serine acetyltransferase of Escherichia coli: substrate specificity and feedback control by cysteine (PMID 12940772).
  - Propanoyl-CoA + H2O => Coenzyme A + Propanoate; pH 7.5, 25 °C; Km(Propanoyl-CoA) 0.00037 M, concentration(unknown compound) 1e-06 to 5e-06 M, concentration(Propanoyl-CoA) 0.00015 to 0.0013 M
Escherichia coli: Thiolester hydrolases (EC 3.1.2), entH (P0A8Y8). Source: In vitro kinetic analysis of substrate specificity in enterobactin biosynthetic lower pathway enzymes provides insight into the biochemical function of the hot dog-fold thioesterase EntH (PMID 19119850).
  - Propanoyl-CoA + H2O => Coenzyme A + Propanoate; rate law Michaelis-Menten; recombinant; pH 7.5, 25 °C; Km(Propanoyl-CoA) 0.0004 ± 4e-05 M, kcat 0.0125 ± 0.0006 s^-1
Homo sapiens: palmitoyl-CoA hydrolase (EC 3.1.2.2), THEM4 (Q5T1C6). Source: The Akt C-terminal modulator protein is an acyl-CoA thioesterase of the Hotdog-Fold family (PMID 19453107).
  - H2O + Propanoyl-CoA => Coenzyme A + Propanoate
  values for mutant delta39 C-terminal His6-tag, pH 7.5, 25.0 °C: Km(Propanoyl-CoA) 8.8e-05 M, kcat(Propanoyl-CoA) 0.24 s^-1, kcat/Km(Propanoyl-CoA) 2800 M^-1 s^-1
Homo sapiens: acyl-CoA hydrolase (EC 3.1.2.20), ACOT13 (Q9NPJ3). Source: The mechanisms of human hotdog-fold thioesterase 2 (hTHEM2) substrate recognition and catalysis illuminated by a structure and function based analysis (PMID 19170545).
  - Propanoyl-CoA + H2O => Propanoate + Coenzyme A; rate law Michaelis-Menten; recombinant; pH 7.5, 25 °C; kcat/Km(Propanoyl-CoA) 190 M^-1 s^-1, Km(Propanoyl-CoA) 0.00019 ± 4e-05 M, kcat 0.036 ± 0.003 s^-1
Mycobacterium tuberculosis: 2-isopropylmalate synthase (EC 2.3.3.13), leuA (P9WQB3). Source: Kinetic and chemical mechanism of alpha-isopropylmalate synthase from Mycobacterium tuberculosis (PMID 16846242).
  - H2O + Propanoyl-CoA => Propanoate + Coenzyme A; rate law Michaelis-Menten; recombinant; pH 7.4, 25 °C; Km(Propanoyl-CoA) 0.00022 ± 4e-05 M, concentration(unknown compound) 2e-08 M, kcat 0.04 ± 0.003 s^-1, kcat/Km(Propanoyl-CoA) 190 ± 36 M^-1 s^-1
Penicillium brevicompactum: Carboxylic ester hydrolases (EC 3.1.1), mpaH' (A0A0B5LB55). Source: Compartmentalized biosynthesis of mycophenolic acid (PMID 31209052).
  - H2O + Propanoyl-CoA => Coenzyme A + Propanoate
Rattus norvegicus: (S)-methylmalonyl-CoA hydrolase (EC 3.1.2.17). Source: Recognition, isolation, and characterization of rat liver D-methylmalonyl coenzyme A hydrolase (PMID 6885824).
  - H2O + Propanoyl-CoA => Coenzyme A + Propanoate; tissue liver; rate law Michaelis-Menten; pH 7, 30 °C; concentration(Propanoyl-CoA) 8.6e-05 to 0.0022 M, Km(Propanoyl-CoA) 0.0019 M, kcat 2 s^-1